Organism: Chlorobium phaeobacteroides (strain DSM 266 / SMG 266 / 2430)

Sub-pathway: glycine from L-serine
Step 1 of 1: Serine hydroxymethyltransferase, gene glyA (Cpha266_0601), UniProt A1BE30, EC 2.1.2.1
  (6R)-5,10-methylene-5,6,7,8-tetrahydrofolate + glycine + H2O = (6S)-5,6,7,8-tetrahydrofolate + L-serine [RHEA:15481]
  Cofactors: pyridoxal 5'-phosphate
  Location: Cytoplasm
  Evidence for the pathway: by sequence model

Pathway: glycine biosynthesis (amino-acid biosynthesis) in Chlorobium phaeobacteroides (strain DSM 266 / SMG 266 / 2430).
